Pathway figure: p53 induction and activation of DDR1 kinase counteract p53-mediated apoptosis and influence p53 regulation through a positive feedback loop
Paper: p53 induction and activation of DDR1 kinase counteract p53-mediated apoptosis and influence p53 regulation through a positive feedback loop. Pat P. Ongusaha, et al. EMBO J. 2003 Mar 17;22(6):1289-1301. PMC151063, F9
Candidate Homo sapiens genes, from OCR of the figure and alias matching: BAX, DDR1, MDM2

Caption: Fig. 9. Model for the role of DDR1 in p53-mediated tumor suppression. p53 induction and activation of DDR1 activates the Ras/raf/MAPK cascade and AKT pathway. DDR1 activation of the Ras/raf/MAPK cascade predicts a positive feedback loop in which p53 induction of DDR1 activates the Ras/raf/MAPK cascade, causing further accumulation of p53, p21, p19ARF and Mdm2. These signaling effects and other unknown downstream effectors promote cell survival in stressed environments.
